Ortholog: HepT family RNase toxin
KEGG ortholog K28186
Symbol: hepT

Functional classification
  KEGG Orthology (KO) > Brite Hierarchies > Protein families: signaling and cellular processes > Prokaryotic defense system
  Prokaryotic defense system > Toxin-antitoxin system (TA system) > Type VII TA system > HepT-MntA

Cross-references
  COG: COG2445

References
  Yao J et al. Novel polyadenylylation-dependent neutralization mechanism of the HEPN/MNT toxin/antitoxin system. Nucleic Acids Res 48:11054-11067 (2020) doi:10.1093/nar/gkaa855
